Organism: Mus musculus

Ligands in cell-cell communication lists:
1. Slc32a1+Gad1: listed by CellChatDB v2; GABA-A signalling; non-protein signaling; PMID 34417930, 23038269
2. Slc32a1+Gad2: listed by CellChatDB v2; GABA-A signalling; non-protein signaling; PMID 34417930, 23038269
3. Slc6a1+Gad1: listed by CellChatDB v2; GABA-A signalling; non-protein signaling; PMID 34417930, 23038269
4. Slc6a1+Gad2: listed by CellChatDB v2; GABA-A signalling; non-protein signaling; PMID 34417930, 23038269
5. Slc6a11+Gad1: listed by CellChatDB v2; GABA-A signalling; non-protein signaling; PMID 34417930, 23038269
6. Slc6a11+Gad2: listed by CellChatDB v2; GABA-A signalling; non-protein signaling; PMID 34417930, 23038269
7. Slc6a12+Gad1: listed by CellChatDB v2; GABA-A signalling; non-protein signaling; PMID 34417930, 23038269
8. Slc6a12+Gad2: listed by CellChatDB v2; GABA-A signalling; non-protein signaling; PMID 34417930, 23038269
9. Slc6a13+Gad1: listed by CellChatDB v2; GABA-A signalling; non-protein signaling; PMID 34417930, 23038269
10. Slc6a13+Gad2: listed by CellChatDB v2; GABA-A signalling; non-protein signaling; PMID 34417930, 23038269
11. Slc6a6+Gad1: listed by CellChatDB v2; GABA-A signalling; non-protein signaling; PMID 34417930, 23038269
12. Slc6a6+Gad2: listed by CellChatDB v2; GABA-A signalling; non-protein signaling; PMID 34417930, 23038269
13. Slc6a8+Gad1: listed by CellChatDB v2; GABA-A signalling; non-protein signaling; PMID 34417930, 23038269
14. Slc6a8+Gad2: listed by CellChatDB v2; GABA-A signalling; non-protein signaling; PMID 34417930, 23038269

Receptor: Gabra2+Gabrb3+Gabrg2